Organism: Xylella fastidiosa (strain Temecula1 / ATCC 700964)

Member: Anhydro-N-acetylmuramic acid kinase, gene anmK (PD_0130), UniProt Q87F08, EC 2.7.1.170
  1,6-anhydro-N-acetyl-beta-muramate + ATP + H2O = N-acetyl-D-muramate 6-phosphate + ADP + H(+) [RHEA:24952]
  Evidence for the pathway: by sequence model

Pathway: 1,6-anhydro-N-acetylmuramate degradation (amino-sugar metabolism) in Xylella fastidiosa (strain Temecula1 / ATCC 700964).
